slc11
Organism: Homo sapiens
Source: Surfaceome, functional category of intercellular communication
Parent category: transporter

Members (2):
1. SLC11A1, SLC11A2